Corynebacterium tuberculostearicum strain DSM 44922 (BioModels MODEL2407310001): Glycerophospholipid metabolism
Organism: Corynebacterium tuberculostearicum
3 reactions and 2 genes.
The model assigns no subsystems; reactions are grouped by the KEGG pathway of their KEGG reaction, so a group may be only a fragment of its pathway.

1. Glycerophosphodiester phosphodiesterase (Glycerophosphoethanolamine) (GPDDA2), EC 3.1.4.46
   Sn-Glycero-3-phosphoethanolamine + H2O -> Ethanolamine + Glycerol 3-phosphate + H+  (cytosol)
   Genes: WP_005325366.1

2. Glycerol 3 phosphate dehydrogenase  NAD (G3PD1ir), EC 1.1.1.8, 1.1.1.94
   Dihydroxyacetone phosphate + H+ + NADH <-> Glycerol 3-phosphate + NAD+  (cytosol)
   Genes: WP_179386432.1

3. Glycerol-3-phosphate dehydrogenase (NADP) (G3PD2), EC 1.1.1.94
   Glycerol 3-phosphate + NADP+ -> Dihydroxyacetone phosphate + H+ + NADPH  (cytosol)
   Genes: WP_179386432.1